Organism: Homo sapiens
Source: CORUM
Cell line: 293T-REx cells
Purification: cosedimentation through density gradient; tandem affinity purification
Reference: PMID 22325352

Subunits (4):
- BMI1 (BMI1 proto-oncogene, polycomb ring finger): Polycomb complex protein BMI-1
- RING1 (ring finger protein 1): E3 ubiquitin-protein ligase RING1
- RNF2 (ring finger protein 2): E3 ubiquitin-protein ligase RING2
- RYBP (RING1 and YY1 binding protein): RING1 and YY1-binding protein

Complex: PRC1.4a complex
PCGF4 target genes were enriched for Gene Ontology terms related with translation and metabolism.
Functions: regulation of DNA-templated transcription; PRC1 complex
